One subsystem of Torres2019 - Contextualized P. pastoris GSMM under glucose growth and various oxygenation levels (BioModels MODEL1910040001), a genome-scale metabolic model of Komagataella pastoris: 55 reactions and 47 genes.

reaction | equation | compartment | EC | gene rule | PMID
Alanyl-tRNA synthetase | ATP + L-Alanine + tRNA(Ala) → Diphosphate + AMP + L-Alanyl-tRNA(Ala) | mitochondria | 6.1.1.7 | - | -
Cysteinyl-tRNA synthetase | ATP + L-Cysteine + tRNA(Cys) → Diphosphate + AMP + L-Cysteinyl-tRNA(Cys) | mitochondria | 6.1.1.16 | - | -
glutamyl-tRNA(Gln) amidotransferase | H2O + L-Glutamine + ATP + L-Glutamyl-tRNA(Gln) → H+ + Phosphate + L-Glutamate + ADP + L-Glutaminyl-tRNA(Gln) | cytosol | 6.3.5.7 | COBRAProtein139 | -
Glutamyl-tRNA synthetase | L-Glutamate + ATP + tRNA (Glu) → Diphosphate + AMP + L-Glutamyl-tRNA(Glu) | cytosol | 6.1.1.17, 6.1.1.24 | COBRAProtein797 | -
glutamyl-tRNA(Gln) amidotransferase | H2O + ATP + L-Glutamine + L-Glutamyl-tRNA(Gln) → H+ + Phosphate + ADP + L-Glutamate + L-Glutaminyl-tRNA(Gln) | mitochondria | 6.3.5.7 | COBRAProtein398 | -
glutamyl-tRNA synthetase, mitochondrial | ATP + L-Glutamate + tRNA (Glu) → Diphosphate + AMP + L-Glutamyl-tRNA(Glu) | mitochondria | 6.1.1.17, 6.1.1.24 | COBRAProtein798 | -
Glutaminyl-tRNA synthetase | ATP + L-Glutamine + tRNA(Gln) → Diphosphate + AMP + L-Glutaminyl-tRNA(Gln) | mitochondria | 6.1.1.18 | - | -
Glycyl-tRNA synthetase | ATP + Glycine + tRNA(Gly) → Diphosphate + AMP + Glycyl-tRNA(Gly) | mitochondria | 6.1.1.14 | COBRAProtein401 | -
Prolyl-tRNA synthetase | ATP + L-Proline + tRNA(Pro) → Diphosphate + AMP + L-Prolyl-tRNA(Pro) | mitochondria | 6.1.1.15 | COBRAProtein483 | -
Seryl-tRNA synthetase | ATP + L-Serine + tRNA(Ser) → Diphosphate + AMP + L-Seryl-tRNA(Ser) | mitochondria | 6.1.1.11 | COBRAProtein486 | -
S-Adenosyl-L-methionine:tRNA guanine N2-methyltransferase | tRNA(Ala) + S-Adenosyl-L-methionine ⇌ S-Adenosyl-L-homocysteine + tRNA containing N2-methylguanine | mitochondria | 2.1.1.32 | COBRAProtein504 | -
S-Adenosyl-L-methionine:tRNA guanine N2-methyltransferase | S-Adenosyl-L-methionine + tRNA guanine ⇌ S-Adenosyl-L-homocysteine + tRNA containing N2-methylguanine | mitochondria | 2.1.1.32 | COBRAProtein504 | -
S-Adenosyl-L-methionine:tRNA guanine N2-methyltransferase | S-Adenosyl-L-methionine + tRNA guanine ⇌ S-Adenosyl-L-homocysteine + tRNA containing N2-methylguanine | cytosol | 2.1.1.32 | COBRAProtein504 | -
delta2-isopentenyl-diphosphate:tRNA isopentenyltransferase | Dimethylallyl diphosphate + tRNA → Diphosphate + tRNA containing 6-isopentenyladenosine | cytosol | - | COBRAProtein508 | -
tRNA-uridine uracilmutase | tRNA ⇌ tRNAP | mitochondria | 5.4.99.12 | COBRAProtein523 or COBRAProtein524 or COBRAProtein504 | -
tRNA-uridine uracilmutase | tRNA uridine ⇌ tRNA pseudouridine | cytosol | 5.4.99.12 | COBRAProtein273 or COBRAProtein272 or COBRAProtein274 or COBRAProtein525 or COBRAProtein526 | -
tRNA-uridine uracilmutase | tRNA uridine ⇌ tRNA pseudouridine | mitochondria | 5.4.99.12 | COBRAProtein523 or COBRAProtein524 | -
Asp-tRNA(Asn):L-glutamine amido-ligase (ADP-forming) | H2O + L-Glutamine + ATP + L-Aspartyl-tRNA(Asn) → Phosphate + L-Glutamate + ADP + L-Asparaginyl-tRNA(Asn) | cytosol | 6.3.5.6 | COBRAProtein139 | -
Asp-tRNA(Asn):L-glutamine amido-ligase (ADP-forming) | H2O + ATP + L-Glutamine + L-Aspartyl-tRNA(Asn) → Phosphate + ADP + L-Glutamate + L-Asparaginyl-tRNA(Asn) | mitochondria | 6.3.5.6 | COBRAProtein398 | -
L-serine:tRNASec ligase (AMP-forming) | ATP + L-Serine + tRNA(Sec) → Diphosphate + AMP + L-Seryl-tRNA(Sec) | cytosol | 6.1.1.11 | COBRAProtein555 | -
L-serine:tRNASec ligase (AMP-forming) | ATP + L-Serine + tRNA(Sec) → Diphosphate + AMP + L-Seryl-tRNA(Sec) | mitochondria | 6.1.1.11 | COBRAProtein486 | -
Alanyl-tRNA synthetase | ATP + L-Alanine + tRNA(Ala) → Diphosphate + AMP + L-Alanyl-tRNA(Ala) | cytosol | 6.1.1.7 | COBRAProtein664 | -
Arginyl-tRNA synthetase, mitochondrial | ATP + L-Arginine + tRNA(Arg) → Diphosphate + AMP + L-Arginyl-tRNA(Arg) | mitochondria | 6.1.1.19 | COBRAProtein679 | -
Asparaginyl-tRNA synthetase | ATP + L-Asparagine + tRNA(Asn) → Diphosphate + AMP + L-Asparaginyl-tRNA(Asn) | cytosol | 6.1.1.22 | COBRAProtein684 | -
asparaginyl-tRNA synthetase, miotchondrial | ATP + L-Asparagine + tRNA(Asn) → Diphosphate + AMP + L-Asparaginyl-tRNA(Asn) | mitochondria | 6.1.1.22 | COBRAProtein685 | -
Aspartyl-tRNA synthetase | ATP + L-Aspartate + tRNA(Asp) → Diphosphate + AMP + L-Aspartyl-tRNA(Asp) | cytosol | 6.1.1.12, 6.1.1.23 | COBRAProtein688 | -
Aspartyl-tRNA synthetase, mitochondrial | ATP + L-Aspartate + tRNA(Asp) → Diphosphate + AMP + L-Aspartyl-tRNA(Asp) | mitochondria | 6.1.1.12, 6.1.1.23 | COBRAProtein689 | -
Cysteinyl-tRNA synthetase | ATP + L-Cysteine + tRNA(Cys) → Diphosphate + AMP + L-Cysteinyl-tRNA(Cys) | cytosol | 6.1.1.16 | COBRAProtein739 | -
Glutaminyl-tRNA synthetase | L-Glutamine + ATP + tRNA(Gln) → Diphosphate + AMP + L-Glutaminyl-tRNA(Gln) | cytosol | 6.1.1.18 | COBRAProtein790 | -
Glycyl-tRNA synthetase | ATP + Glycine + tRNA(Gly) → Diphosphate + AMP + Glycyl-tRNA(Gly) | cytosol | 6.1.1.14 | COBRAProtein401 | -
Histidyl-tRNA synthetase | ATP + L-Histidine + tRNA(His) → Diphosphate + AMP + L-Histidyl-tRNA(His) | cytosol | 6.1.1.21 | COBRAProtein819 | -
histidyl-tRNA synthetase, mitochondrial | ATP + L-Histidine + tRNA(His) → Diphosphate + AMP + L-Histidyl-tRNA(His) | mitochondria | 6.1.1.21 | COBRAProtein819 | -
Isoleucyl-tRNA synthetase | ATP + L-Isoleucine + tRNA(Ile) → Diphosphate + AMP + L-Isoleucyl-tRNA(Ile) | cytosol | 6.1.1.5 | COBRAProtein827 | -
isoleucyl-tRNA synthetase, mitochondrial | ATP + L-Isoleucine + tRNA(Ile) → Diphosphate + AMP + L-Isoleucyl-tRNA(Ile) | mitochondria | 6.1.1.5 | COBRAProtein828 | -
Leucyl-tRNA synthetase | ATP + L-Leucine + tRNA(Leu) → Diphosphate + AMP + L-Leucyl-tRNA(Leu) | cytosol | 6.1.1.4 | COBRAProtein832 | -
leucyl-tRNA synthetase, mitochondrial | ATP + L-Leucine + tRNA(Leu) → Diphosphate + AMP + L-Leucyl-tRNA(Leu) | mitochondria | 6.1.1.4 | COBRAProtein833 | -
Lysyl-tRNA synthetase | ATP + L-Lysine + tRNA(Lys) → Diphosphate + AMP + L-Lysine-tRNA (Lys) | cytosol | 6.1.1.6 | COBRAProtein836 | -
Lysyl-tRNA synthetase, mitochondrial | ATP + L-Lysine + tRNA(Lys) → Diphosphate + AMP + L-Lysine-tRNA (Lys) | mitochondria | 6.1.1.6 | COBRAProtein837 | -
Methionyl-tRNA synthetase | ATP + L-Methionine + tRNA(Met) → Diphosphate + AMP + L-Methionyl-tRNA (Met) | cytosol | 6.1.1.10 | COBRAProtein846 | -
methionyl-tRNA synthetase, mitochondrial | ATP + L-Methionine + tRNA(Met) → Diphosphate + AMP + L-Methionyl-tRNA (Met) | mitochondria | 6.1.1.10 | COBRAProtein847 | -
Methionyl-tRNA formyltransferase, mitochondrial | 10-Formyltetrahydrofolate + L-Methionyl-tRNA (Met) → H+ + Tetrahydrofolate + N-Formylmethionyl-tRNA | mitochondria | 2.1.2.9 | COBRAProtein772 | -
Phenylalanyl-tRNA synthetase | ATP + L-Phenylalanine + tRNA(Phe) → Diphosphate + AMP + L-Phenylalanyl-tRNA(Phe) | cytosol | 6.1.1.20 | COBRAProtein883 and COBRAProtein884 | -
phenylalanyl-tRNA synthetase, mitochondrial | ATP + L-Phenylalanine + tRNA(Phe) → Diphosphate + AMP + L-Phenylalanyl-tRNA(Phe) | mitochondria | 6.1.1.20 | COBRAProtein885 | -
Prolyl-tRNA synthetase | ATP + L-Proline + tRNA(Pro) → Diphosphate + AMP + L-Prolyl-tRNA(Pro) | cytosol | 6.1.1.15 | COBRAProtein910 or COBRAProtein483 | -
Seryl-tRNA synthetase | ATP + L-Serine + tRNA(Ser) → Diphosphate + AMP + L-Seryl-tRNA(Ser) | cytosol | 6.1.1.11 | COBRAProtein486 or COBRAProtein555 | -
Threonyl-tRNA synthetase | ATP + L-Threonine + tRNA(Thr) → Diphosphate + AMP + L-Threonyl-tRNA(Thr) | cytosol | 6.1.1.3 | COBRAProtein950 | -
threonyl-tRNA synthetase, mitochondrial | ATP + L-Threonine + tRNA(Thr) → Diphosphate + AMP + L-Threonyl-tRNA(Thr) | mitochondria | 6.1.1.3 | COBRAProtein951 | -
Tryptophanyl-tRNA synthetase | ATP + L-Tryptophan + tRNA(Trp) → Diphosphate + AMP + L-Tryptophanyl-tRNA(Trp) | cytosol | 6.1.1.2 | COBRAProtein966 | -
Tryptophanyl-tRNA synthetase, mitochondrial | ATP + L-Tryptophan + tRNA(Trp) → Diphosphate + AMP + L-Tryptophanyl-tRNA(Trp) | mitochondria | 6.1.1.2 | COBRAProtein967 | -
tyrosyl-tRNA synthetase | ATP + L-Tyrosine + tRNA(Tyr) → Diphosphate + AMP + L-Tyrosyl-tRNA(Tyr) | cytosol | 6.1.1.1 | COBRAProtein968 | -
tyrosyl-tRNA synthetase, mitochondrial | ATP + L-Tyrosine + tRNA(Tyr) → Diphosphate + AMP + L-Tyrosyl-tRNA(Tyr) | mitochondria | 6.1.1.1 | COBRAProtein969 | -
Valyl-tRNA synthetase | ATP + L-Valine + tRNA(Val) → Diphosphate + AMP + L-Valyl-tRNA(Val) | cytosol | 6.1.1.9 | COBRAProtein975 | -
valyl-tRNA synthetase, mitochondrial | ATP + L-Valine + tRNA(Val) → Diphosphate + AMP + L-Valyl-tRNA(Val) | mitochondria | 6.1.1.9 | COBRAProtein975 | -
L-Arginyl-tRNA:protein arginyltransferase | L-Arginyl-tRNA(Arg) + Protein → tRNA(Arg) + L-Arginyl-protein | cytosol | 2.3.2.8 | COBRAProtein536 | -
Arginyl-tRNA synthetase | ATP + L-Arginine + tRNA(Arg) → Diphosphate + AMP + L-Arginyl-tRNA(Arg) | cytosol | 6.1.1.19 | COBRAProtein679 | -

Genes: COBRAProtein139, COBRAProtein398, COBRAProtein401, COBRAProtein483, COBRAProtein486, COBRAProtein504, COBRAProtein508, COBRAProtein523, COBRAProtein524, COBRAProtein273, COBRAProtein272, COBRAProtein274, COBRAProtein525, COBRAProtein526, COBRAProtein536, COBRAProtein555, COBRAProtein664, COBRAProtein679, COBRAProtein684, COBRAProtein685, COBRAProtein688, COBRAProtein689, COBRAProtein739, COBRAProtein772, COBRAProtein790, COBRAProtein797, COBRAProtein798, COBRAProtein819, COBRAProtein827, COBRAProtein828, COBRAProtein832, COBRAProtein833, COBRAProtein836, COBRAProtein837, COBRAProtein846, COBRAProtein847, COBRAProtein883, COBRAProtein884, COBRAProtein885, COBRAProtein910, COBRAProtein950, COBRAProtein951, COBRAProtein966, COBRAProtein967, COBRAProtein968, COBRAProtein969, COBRAProtein975

Subsystem: tRNA charging